Organism: Homo sapiens
Source: CollecTRI2
Regulator class: other regulator or complex
Content: signed links from curated resources and from text mining of abstracts (ExTRI2); counts in brackets are statements of an increase or a decrease

Targets with no sign in the literature, given a positive sign by the database's default rules (4):
- HNRNPH1 (heterogeneous nuclear ribonucleoprotein H1): IntAct; PMID 23663783
- STC2 (stanniocalcin 2): IntAct; PMID 23746844
- ANKRD37 (ankyrin repeat domain 37): IntAct; PMID 23746844
- CDKN2A (cyclin dependent kinase inhibitor 2A): HTRI; PMID 19340300

Regulator: AFF4 (ALF transcription elongation factor 4)
